NAD(+) biosynthesis in Lactococcus lactis subsp. lactis (strain IL1403) (Streptococcus lactis)

Class: Cofactor biosynthesis

Sub-pathway: deamido-NAD(+) from nicotinate D-ribonucleotide
Step 1 of 1: Probable nicotinate-nucleotide adenylyltransferase, gene nadD (LL1099), UniProt Q9CGJ7, EC 2.7.7.18
  nicotinate beta-D-ribonucleotide + ATP + H(+) = deamido-NAD(+) + diphosphate [RHEA:22860]
  Function: Catalyzes the reversible adenylation of nicotinate mononucleotide (NaMN) to nicotinic acid adenine dinucleotide (NaAD).

Sub-pathway: NAD(+) from deamido-NAD(+) (ammonia route)
Step 1 of 1: NH(3)-dependent NAD(+) synthetase, gene nadE (LL1102), UniProt Q9CGJ4, EC 6.3.1.5
  deamido-NAD(+) + NH4(+) + ATP = AMP + diphosphate + NAD(+) + H(+) [RHEA:21188]
  Evidence for the pathway: by sequence model
